Possible Homo sapiens genes, matched automatically to the figure's text: NEAT1, DANCR, TEX41, MALAT1, HOTAIR, HIF1A-AS2, ZEB1-AS1, CRNDE, EZH2, HULC, TWIST1, H19

Caption: Mechanisms of action of lncRNA inhibitors. siRNAs and shRNAs silence lncRNAs via the RNA interference pathway. Designed siRNAs or shRNAs with sequence complementarity to the target lncRNA are processed, and the guide strand is incorporated into the RNA-induced silencing complex (RISC). The RISC–guide strand complex binds to the complementary lncRNA, leading to transcript degradation and reduced expression, thereby inhibiting cancer cell proliferation. ASOs complementary to the target lncRNA, form DNA–RNA hybrids upon binding. These hybrids are recognized by RNase H, which cleaves the RNA strand and promotes degradation of the lncRNA, suppressing cancer growth. Small-molecule inhibitors also modulate oncogenic lncRNAs; For example- Niclosamide activates GSK3β leading to reduction in MALAT1 levels, AC1NOD4Q blocks HOTAIR–EZH2 interaction, destabilizing HOTAIR, and YK-4-279 directly downregulates HULC. Natural compounds such as curcumin suppress oncogenes like c-Myc, leading to decreased H19 expression and reduced cancer cell proliferation
Paper: Long non-coding RNAs in B-cell acute lymphoblastic leukemia: Disease implication, challenges and therapeutic opportunities. Devesh Srivastava, et al. Noncoding RNA Res. 2026 Feb;16(NA). PMC12510195, F4
Pathway figure: Action of lncRNA inhibitors
